Organism: Oleidesulfovibrio alaskensis (strain ATCC BAA-1058 / DSM 17464 / G20) (Desulfovibrio alaskensis)

Sub-pathway: alpha-ribazole from 5,6-dimethylbenzimidazole
Step 1 of 2: Nicotinate-nucleotide--dimethylbenzimidazole phosphoribosyltransferase, gene cobT (Dde_3777), UniProt Q30US7, EC 2.4.2.21
  5,6-dimethylbenzimidazole + nicotinate beta-D-ribonucleotide = alpha-ribazole 5'-phosphate + nicotinate + H(+) [RHEA:11196]
  Function: Catalyzes the synthesis of alpha-ribazole-5'-phosphate from nicotinate mononucleotide (NAMN) and 5,6-dimethylbenzimidazole (DMB).
  Evidence for the pathway: by sequence model

Pathway: alpha-ribazole biosynthesis (nucleoside biosynthesis) in Oleidesulfovibrio alaskensis (strain ATCC BAA-1058 / DSM 17464 / G20) (Desulfovibrio alaskensis).
